Organism: Arabidopsis thaliana
Source: PlantGSEA

Genes (121):
- ACR5 (ACT domain repeat 5)
- ADSS (adenylosuccinate synthase)
- AGP31 (arabinogalactan protein 31)
- AIR12 (auxin-induced in root cultures-like protein)
- AT-IE (histidine biosynthesis bifunctional protein (HISIE))
- AT1G04680 (Pectin lyase-like superfamily protein)
- AT1G14300 (ARM repeat superfamily protein)
- AT1G15930 (Ribosomal protein L7Ae/L30e/S12e/Gadd45 family protein)
- AT1G23280 (MAK16 protein-like protein)
- AT1G25260 (Ribosomal protein L10 family protein)
- AT1G27400 (Ribosomal protein L22p/L17e family protein)
- AT1G34030 (Ribosomal protein S13/S18 family)
- AT1G48570 (zinc finger (Ran-binding) family protein)
- AT1G49740 (PLC-like phosphodiesterases superfamily protein)
- AT1G67620 (Lojap-related protein)
- AT1G67750 (Pectate lyase family protein)
- AT1G71850 (Ubiquitin carboxyl-terminal hydrolase family protein)
- AT2G11910 (uncharacterized protein)
- AT2G18220 (Noc2p family)
- AT2G19540 (Transducin family protein / WD-40 repeat family protein)
- AT2G23360 (filament-like protein (DUF869))
- AT2G23450 (Protein kinase superfamily protein)
- AT2G25790 (Leucine-rich receptor-like protein kinase family protein)
- AT2G37990 (ribosome biogenesis regulatory protein (RRS1) family protein)
- AT2G39390 (Ribosomal L29 family protein)
- AT2G39710 (Eukaryotic aspartyl protease family protein)
- AT2G40360 (Transducin/WD40 repeat-like superfamily protein)
- AT2G44120 (Ribosomal protein L30/L7 family protein)
- AT2G44860 (Ribosomal protein L24e family protein)
- AT2G46520 (cellular apoptosis susceptibility protein, putative / importin-alpha re-exporter)
- AT3G01160 (pre-rRNA-processing ESF1-like protein)
- AT3G01820 (P-loop containing nucleoside triphosphate hydrolases superfamily protein)
- AT3G03920 (H/ACA ribonucleoprotein complex, subunit Gar1/Naf1 protein)
- AT3G03960 (TCP-1/cpn60 chaperonin family protein)
- AT3G08030 (DNA-directed RNA polymerase subunit beta (Protein of unknown function, DUF642))
- AT3G11250 (Ribosomal protein L10 family protein)
- AT3G14600 (Ribosomal protein L18ae/LX family protein)
- AT3G49320 (Metal-dependent protein hydrolase)
- AT3G56340 (Ribosomal protein S26e family protein)
- AT3G57000 (nucleolar essential protein-like protein)
- AT3G58700 (Ribosomal L5P family protein)
- AT3G61160 (Protein kinase superfamily protein)
- AT3G62940 (Cysteine proteinases superfamily protein)
- AT4G02930 (GTP binding Elongation factor Tu family protein)
- AT4G05400 (copper ion binding protein)
- AT4G12600 (Ribosomal protein L7Ae/L30e/S12e/Gadd45 family protein)
- AT4G13170 (Ribosomal protein L13 family protein)
- AT4G14320 (Zinc-binding ribosomal protein family protein)
- AT4G15640 (adenylyl cyclase)
- AT4G17520 (Hyaluronan / mRNA binding family)
- AT4G25730 (FtsJ-like methyltransferase family protein)
- AT4G27280 (Calcium-binding EF-hand family protein)
- AT4G29390 (Ribosomal protein S30 family protein)
- AT4G34910 (P-loop containing nucleoside triphosphate hydrolases superfamily protein)
- AT4G37090 (UDP-N-acetylmuramoyl-L-alanyl-D-glutamate-2, 6-diaminopimelate ligase)
- AT5G02050 (Mitochondrial glycoprotein family protein)
- AT5G04600 (RNA-binding (RRM/RBD/RNP motifs) family protein)
- AT5G06360 (Ribosomal protein S8e family protein)
- AT5G08570 (Pyruvate kinase family protein)
- AT5G11240 (transducin family protein / WD-40 repeat family protein)
- AT5G15750 (Alpha-L RNA-binding motif/Ribosomal protein S4 family protein)
- AT5G15810 (tRNA (guanine(26)-N(2))-dimethyltransferase)
- AT5G19750 (Peroxisomal membrane 22 kDa (Mpv17/PMP22) family protein)
- AT5G20600 (ribosomal RNA processing-like protein)
- AT5G20890 (TCP-1/cpn60 chaperonin family protein)
- AT5G35530 (Ribosomal protein S3 family protein)
- AT5G48760 (Ribosomal protein L13 family protein)
- AT5G53900 (Serine/threonine-protein kinase WNK (With No Lysine)-like protein)
- AT5G54580 (RNA-binding (RRM/RBD/RNP motifs) family protein)
- AT5G56940 (Ribosomal protein S16 family protein)
- AT5G59240 (Ribosomal protein S8e family protein)
- AT5G60670 (Ribosomal protein L11 family protein)
- AT5G61170 (Ribosomal protein S19e family protein)
- ATAUX2-11 (AUX/IAA transcriptional regulator family protein)
- ATBFRUCT1 (Glycosyl hydrolases family 32 protein)
- AtNug2 (GTP-binding family protein)
- CDEF1 (GDSL-like Lipase/Acylhydrolase superfamily protein)
- CIPK9 (CBL-interacting protein kinase 9)
- CRF2 (cytokinin response factor 2)
- CSDP1 (cold shock domain protein 1)
- CSLA02 (cellulose synthase-like A02)
- DDB1B (damaged DNA binding protein 1B)
- eIF6A (Translation initiation factor IF6)
- EMB3108 (DEA(D/H)-box RNA helicase family protein)
- ENODL16 (early nodulin-like protein 16)
- EXPA4 (expansin A4)
- FIB2 (fibrillarin 2)
- FKBP53 (FK506 BINDING PROTEIN 53)
- FTSZ1-1 (homolog of bacterial cytokinesis Z-ring protein FTSZ 1-1)
- FZF (Zinc finger protein 622)
- GASA5 (GAST1 protein homolog 5)
- GH9C2 (glycosyl hydrolase 9C2)
- GRP23
- GRP4 (glycine-rich RNA-binding protein 4)
- GYRA (DNA GYRASE A)
- HAG2 (histone acetyltransferase of the GNAT family 2)
- HD2B (histone deacetylase 2B)
- HDT4 (histone deacetylase-related / HD-like protein)
- IAA11 (indole-3-acetic acid inducible 11)
- LACS3 (AMP-dependent synthetase and ligase family protein)
- LAX3 (uncharacterized protein)
- LSM8 (Small nuclear ribonucleoprotein family protein)
- MEE49 (Ribosomal RNA processing Brix domain protein)
- NAP57 (homologue of NAP57)
- NMD3 (nonsense-mediated mRNA decay NMD3 family protein)
- NUC-L1 (nucleolin like 1)
- PCN (Transducin family protein / WD-40 repeat family protein)
- PFL (Ribosomal protein S13/S18 family)
- PMH1 (putative mitochondrial RNA helicase 1)
- PRMT3 (protein arginine methyltransferase 3)
- PUM23 (pumilio 23)
- PUM24 (pumilio 24)
- PYRB (PYRIMIDINE B)
- RPL18 (ribosomal protein L18)
- RPS13A (ribosomal protein S13A)
- RPS15AD (ribosomal protein S15A D)
- RPS6 (disease resistance protein (TIR-NBS-LRR class) family)
- RRP41L (3'-5'-exoribonuclease family protein)
- SCL30A (SC35-like splicing factor 30A)
- TOZ (Transducin family protein / WD-40 repeat family protein)
- UPP (uracil phosphoribosyltransferase)

Upregulated genes-Overlapping between the present study and that of Himanen et (2004) with the cluster combination and the cluster number and profile, respectively (Table S 4 PubmedID:16243906)

Gene set: VANNESTE_OVERLAP-BETWEEN-STUDY-AND-HIMANEN_UP
To study the mechanisms behind auxin-induced cell division, lateral root initiation was used as a model system. By means of microarray analysis, genome-wide transcriptional changes were monitored during the early steps of lateral root initiation. Inclusion of the dominant auxin signaling mutant solitary root1 (slr1) identified genes involved in lateral root initiation that act downstream of the auxin/indole-3-acetic acid (AUX/IAA) signaling pathway. Interestingly, key components of the cell cycle machinery were strongly defective in slr1, suggesting a direct link between AUX/IAA signaling and core cell cycle regulation. However, induction of the cell cycle in the mutant background by overexpression of the D-type cyclin (CYCD3;1) was able to trigger complete rounds of cell division in the pericycle that did not result in lateral root formation. Therefore, lateral root initiation can only take place when cell cycle activation is accompanied by cell fate respecification of pericycle cells. The microarray Data also yielded evidence for the existence of both negative and positive feedback mechanisms that regulate auxin homeostasis and signal transduction in the pericycle, thereby fine-tuning the process of lateral root initiation.
Authors: Liming Lai and Xijin Ge
Collection: Literature
